MNXR164320: salicylate--[aryl-carrier protein] ligase

Reaction: diphosphate + O-(S-2-hydroxybenzoylpantetheine-4'-phosphoryl)-L-serine residue + AMP = a non-ribosomal peptide synthase + H(+) + ATP + salicylate
Mass and charge balanced.
EC numbers: 6.2.1.61 (salicylate--[aryl-carrier protein] ligase)

The same reaction in each source database:
- MetaCyc RXN-19444: salicylate + a non-ribosomal peptide synthase + ATP => a salicyl-[non-ribosomal peptide synthase] + AMP + diphosphate
